L-leucine biosynthesis in Cyanothece sp. (strain PCC 7425 / ATCC 29141)

Class: Amino-acid biosynthesis

Sub-pathway: L-leucine from 3-methyl-2-oxobutanoate
Step 2 of 4: 3-isopropylmalate dehydratase large subunit, gene leuC (Cyan7425_1136), UniProt B8HLN1, EC 4.2.1.33
  (2R,3S)-3-isopropylmalate = (2S)-2-isopropylmalate [RHEA:32287]
  Cofactors: [4Fe-4S] cluster
  Evidence for the pathway: by sequence model
